Organism: Homo sapiens
Source: CORUM
Cell line: U937 cell line
Purification: tandem affinity purification
Reference: PMID 20005846

Subunits (15):
- TAB1 (TGF-beta activated kinase 1 (MAP3K7) binding protein 1): TGF-beta-activated kinase 1 and MAP3K7-binding protein 1
- TRAF2 (TNF receptor associated factor 2): TNF receptor-associated factor 2
- TAB2 (TGF-beta activated kinase 1 (MAP3K7) binding protein 2): TGF-beta-activated kinase 1 and MAP3K7-binding protein 2
- RNF31 (ring finger protein 31): E3 ubiquitin-protein ligase RNF31
- CHUK (component of inhibitor of nuclear factor kappa B kinase complex): Inhibitor of nuclear factor kappa-B kinase subunit alpha
- MAP3K7 (mitogen-activated protein kinase kinase kinase 7): Mitogen-activated protein kinase kinase kinase 7
- TRADD (TNFRSF1A associated via death domain): Tumor necrosis factor receptor type 1-associated DEATH domain protein
- TNF (tumor necrosis factor): Tumor necrosis factor
- BIRC3 (baculoviral IAP repeat containing 3): Baculoviral IAP repeat-containing protein 3
- TNIP1 (TNFAIP3 interacting protein 1): TNFAIP3-interacting protein 1
- TNFRSF1A (TNF receptor superfamily member 1A): Tumor necrosis factor receptor superfamily member 1A
- RBCK1 (RANBP2-type and C3HC4-type zinc finger containing 1): RanBP-type and C3HC4-type zinc finger-containing protein 1
- IKBKG (inhibitor of nuclear factor kappa B kinase regulatory subunit gamma): NF-kappa-B essential modulator
- IKBKB (inhibitor of nuclear factor kappa B kinase subunit beta): Inhibitor of nuclear factor kappa-B kinase subunit beta
- RIPK1 (receptor interacting serine/threonine kinase 1): Receptor-interacting serine/threonine-protein kinase 1

Complex: TNFR1 signaling complex, native
Recruitment of the Linear Ubiquitin Chain Assembly Complex (LUBAC) stabilizes the TNF-R1signaling complex and is required for TNF-mediated gene induction.
Synonyms: native TNF-RSC; native TNF-R1 signaling complex; TNFR1-associated signaling complex
Functions: tumor necrosis factor receptor superfamily complex; tumor necrosis factor receptor activity; inflammatory response; activation of NF-kappaB-inducing kinase activity; regulation of tumor necrosis factor-mediated signaling pathway; protein ubiquitination; tumor necrosis factor-mediated signaling pathway; response to tumor necrosis factor; regulation of apoptotic process; regulation of JNK cascade; positive regulation of NF-kappaB transcription factor activity
